Ortholog: sigma intracellular receptor 2
KEGG ortholog K26171
Symbol: TMEM97, S2R

## Pathways
- Neuroactive ligand-receptor interaction (map04080)

## Genes in model organisms
- Homo sapiens (human): TMEM97
- Mus musculus (house mouse): Tmem97
- Arabidopsis thaliana (thale cress): AT1G05210, AT2G32380
